Proposed scheme for how macrophage-based nanoparticle drug delivery could affect disease outcomes in neurodegenerative disorders
Nanomedicine in the diagnosis and therapy of neurodegenerative disorders. A.V. Kabanov, et al. Prog Polym Sci. ;32(8-9):1054-1082. PMC2838200, F3

Proposed scheme for how macrophage-based nanoparticle drug delivery could affect disease outcomes in neurodegenerative disorders. BMM would enter the brain in significant numbers carried to sites of neuroinflammation through the establishment of a chemokine gradient. Once across the BBB macrophages would release drug to neighboring cells including other macrophages, microglia, astrocytes or neurons. The nanoparticles would dissolve and release drug that would subsequently affect neuronal viability and function, deactivation of neurotoxic inflammatory microglia, anti-retroviral responses and astrocyte neurotrophic activities. (Transport of cells across BBB (“diapedesis”) involving opening of endothelial tight junctions shown in the figure may be an oversimplification. There is evidence that mononuclear cells can traverse cerebral microvessels by a transcellular pathway, leaving the endothelial tight junctions intact []).

Text mining of the figure suggests these Homo sapiens genes: NGF, GDNF, BDNF
